FBXL20
Organism: Homo sapiens
Identifier: Q96IG2
Protein name: F-box/LRR-repeat protein 20

Regulation collected from pathway and interaction resources:
- CREB1 (Cyclic AMP-responsive element-binding protein 1) activates FBXL20 [SPIKE; PMID 20864035]
- E2F4 (Transcription factor E2F4) regulates transcription of FBXL20 [HTRIdb, PAZAR, ReMap, DoRothEA confidence B; PMID 17531812]
- Binding partners, no direction known: SKP1 [HINT, HuRI, IntAct; PMID 33961781, 32296183]

Intercellular roles and location: intracellular